glucoraphanin
Rattus norvegicus, Comparative Toxicogenomics Database, MeSH C119494

Glucoraphanin results in increased expression of protein:
- Cyp1a1, Cyp1a2, Cyp1b1 (PMID 20833222)
- Ephx1 (PMID 21132492)

Glucoraphanin results in increased activity of protein:
- Nqo1 (PMID 20833222)
